Pathway figure: Schematic graph demonstrates the role of glial cells and the relevant signaling pathway
Paper: Molecular Mechanisms of Glial Cells Related Signaling Pathways Involved in the Neuroinflammatory Response of Depression. Junhui Wang, et al. Mediators Inflamm. 2020;2020:3497920. PMC7569467, Figure 1
Text mining of the figure suggests these Homo sapiens genes: NPY, TLR4, NLRP3, KMO, IL16, IL10

Caption: A schematic graph demonstrates the role of glial cells and the relevant signaling pathway. The surrounding microglia (upper left) and astrocyte (upper right) impact the function of neuron (middle) in multiple ways. The nuclear mechanisms of some of the pathways are graphed at the bottom.
